Rationale for the combined use of an ICD inducer and an IDO-1 inhibitor
Liposomal Delivery of Mitoxantrone and a Cholesteryl Indoximod Prodrug Provides Effective Chemo-Immunotherapy in Multiple Solid Tumors. Kuo-Ching Mei, et al. ACS Nano. ;14(10):13343-13366. PMC8023019, F1

(A) Schematic illustration of the processes involved in MTO-induced immunogenic cell death (ICD). ICD facilitates tumor antigen cross-presentation by APC cells by promoting a cell death response that is accompanied by CRT expression on the dying tumor cell surface. CRT provides an “eat-me” signal for APC uptake. In addition, the release of adjuvant stimuli from the dying tumor cells, e.g., HMGB1 from the nucleus and ATP from autophagic vesicles, are responsible for DC maturation and antigen presentation to cognate immune cells. The immunogenic effects of MTO include the recruitment of NK cells and CD8low CTL, which are capable of inducing tumor cell lysis by releasing granzyme B and perforin. Both cell types also produce IFN-γ. (B) Mechanistic explanation of the counter-regulatory effect of IFN-γ release on the ICD response by upregulating IDO-1 and PD-L1 expression, as well as Treg generation. (C) Schematic illustration of the role of IDO-1 in regulating the tumor microenvironment. IDO-1 exerts an immune suppressive effect by converting tryptophan to kynurenine. The kynurenine excess and tryptophan depletion leads to interference in the mTOR pathway and P-S6 kinase activity but enhances the activation of a kinase known as “general control nonderepressible 2” (GNC2) as well as the transcriptional activity of the aryl hydrocarbon receptor (AhR). This results in decreased cytotoxic T cell activity, T-cell anergy, and increased Treg production. In addition, the activation of increased IL-6 production by the AhR is responsible for more IDO-1 production.

Text mining of the figure suggests these Homo sapiens genes: HMGB1, APC, ELF2, MTOR, AHR
Text mining of the figure suggests these Mus musculus genes: oh, Hmgb1, Id1, Apc, Elf2, Mtor, Ahr
